7,8-Dihydro-7-hydroxy-8-S-glutathionyl-benzo[a]pyrene (cpd10553) in ModelSEED biochemistry

formula C30H28N3O7S, charge -1, mass 574.0; SMILES [NH3+][C@@H](CCC(=O)N[C@@H](CSC1C=Cc2c(cc3ccc4cccc5ccc2c3c45)C1O)C(=O)NCC(=O)[O-])C(=O)[O-]; InChIKey GODDWIDSELPRPA-QMIJOYDGSA-M

KEGG C14856

Formed in:
- GSH + Benzo[a]pyrene-7,8-diol <=> H2O + 7,8-Dihydro-7-hydroxy-8-S-glutathionyl-benzo[a]pyrene (rxn04887, EC 2.5.1.18)
- GSH + Benzo[a]pyrene-cis-7,8-dihydrodiol <=> H2O + 7,8-Dihydro-7-hydroxy-8-S-glutathionyl-benzo[a]pyrene (rxn15652, EC 2.5.1.18)